Reaction: a fatty acid (MNXM1371144) + beta-D-glucosyl-(1<->1)-sphing-4-enine (MNXM737690) = a beta-D-glucosyl-(1<->1')-N-acylsphing-4-enine (MNXM1371166) + H2O (WATER)
Not balanced or not checked.

The same reaction in each source database:
- Rhea: a beta-D-glucosyl-(1<->1')-N-acylsphing-4-enine + H2O = beta-D-glucosyl-(1<->1)-sphing-4-enine + a fatty acid

Names: sphingomyelin deacylase
EC numbers: 3.5.1.109 (sphingomyelin deacylase)
Source identifiers: Rhea 30915
MetaNetX MNXR166680
